Regulon: SMb20039 regulon
Species: Bradyrhizobium japonicum USDA 110
Database: RegPrecise 3
Regulator family: GntR/MocR
Regulator locus tag: blr0404
Regulog: SMb20039 - Rhizobiales
Regulator type: Transcription factor
Size: 1 genes in 1 operons
Method: comparative genomics reconstruction; positions are relative to the first gene's start codon

Regulated operons:
- COG697. Site: AGGTGTACTGC-(8)-CCCATACAGTT-(6)-GATTGTACTGG at -109 (score 12.7). Genes: COG697 (bll0403): Permease of the drug/metabolite transporter (DMT) superfamily, COG697(RhaT).
